RHEA:81023: N-methyl-3-hydroxy-4,5-dimethoxyphenethylamine + S-adenosyl-L-methionine = N,N-dimethyl-3-hydroxy-4,5-dimethoxyphenethylamine + S-adenosyl-L-homocysteine + H(+)

Left side:
- N-methyl-3-hydroxy-4,5-dimethoxyphenethylamine [N-methyl-3-hydroxy-4,5-dimethoxyphenethylaminium]: CHEBI:231779; formula C11H18NO3, charge 1; SMILES C[NH2+]CCc1cc(O)c(OC)c(OC)c1
- S-adenosyl-L-methionine [S-adenosyl-L-methionine zwitterion]: CHEBI:59789; formula C15H23N6O5S, charge 1; SMILES C[S+](CC[C@H]([NH3+])C(=O)[O-])C[C@H]1O[C@@H](n2cnc3c(N)ncnc32)[C@H](O)[C@@H]1O
Right side:
- N,N-dimethyl-3-hydroxy-4,5-dimethoxyphenethylamine [N,N-dimethyl-3-hydroxy-4,5-dimethoxyphenethylaminium]: CHEBI:231780; formula C12H20NO3, charge 1; SMILES COc1cc(CC[NH+](C)C)cc(O)c1OC
- S-adenosyl-L-homocysteine [S-adenosyl-L-homocysteine zwitterion]: CHEBI:57856; formula C14H20N6O5S, charge 0; SMILES Nc1ncnc2c1ncn2[C@@H]1O[C@H](CSCC[C@H]([NH3+])C(=O)[O-])[C@@H](O)[C@H]1O
- H(+) [hydron]: CHEBI:15378; formula H, charge 1; SMILES [H+]
Reaction SMILES (left to right): C[NH2+]CCC1=CC(O)=C(OC)C(OC)=C1.C[S+](CC[C@H]([NH3+])C(=O)[O-])C[C@H]1O[C@@H](N2C=NC3=C2N=CN=C3N)[C@H](O)[C@@H]1O>>COC1=CC(CC[NH+](C)C)=CC(O)=C1OC.NC1=NC=NC2=C1N=CN2[C@@H]1O[C@H](CSCC[C@H]([NH3+])C(=O)[O-])[C@@H](O)[C@H]1O.[H+]
Status: approved, chemically balanced.

Enzymes curated in Swiss-Prot (1 proteins, 1 organisms):
- Lophophora williamsii (Peyote) (Echinocactus williamsii): NMT1, Tyramine N-methyltransferase 1 (A0AA51VIL7; physiological direction left-to-right; experimental; PMID:38835170)

Literature: PMID:38835170
